KE3 : Decrease, Tetrahydrobiopterin
Key event 934, AOP-Wiki

Level of organisation: Cellular
Cell type: endothelial cell of vascular tree
Component: process biosynthetic process (GO:0009058), object 5,6,7,8-tetrahydrobiopterin (CHEBI:15372), action decreased
Upstream events: KE2 : Decrease, GTPCH-1
Downstream events: KE4 : Uncoupling, eNOS
Taxa (evidence): Homo sapiens (moderate), Bos taurus (high), Mus musculus (high), Rattus norvegicus (low)
Life stages: All life stages
Sex: Unspecific

Part of:
- Peptide Oxidation Leading to Hypertension (AOP 149, as key event)

How it works:
Tetrahydrobiopterin (BH4) is an essential cofactor for a group of enzymes including aromatic acid hydroxylases, nitric oxide synthase (NOS) isoforms, and alkylglycerol monooxygenase (Wang et al., 2014). BH4 is synthesized from guanosine triphosphate through sequential reactions catalyzed by enzymes GTPCH-1, pyruvoyl tetrahydropterin synthase, and sepiapterin reductase (Tatham et al., 2009). During NOS catalysis, BH4 donates electrons to the ferrous-dioxygen complex in the oxygenase domain, leading to oxidation of L-arginine to N-hydroxy-Larginine and eventually conversion to citrulline and nitric oxide production (Chen et al., 2011; Crabtree et al., 2009). BH4 also stabilizes dimers of NOS isoforms, which is required for their enzymatic activity. When BH4 levels are decreased or limited, for example under oxidative stress conditions, BH4 can be oxidized to dihydrobiopterin (BH2) and then converted to biopterin. This reduction in BH4 availability results in NOS uncoupling where NOS is uncoupled from L-arginine oxidation and superoxide (or other reactive species) is produced rather than nitric oxide (Carnicer et al., 2012). Decreased BH4 have been demonstrated in a variety of vascular diseases such as hypertension, diabetes and atherosclerosis where endothelial dysfunction occurs.

How it is measured or detected:
Levels of BH4, BH2 and biopterin levels can be determined by reverse-phase high-performance liquid chromatography (HPLC) followed by electrochemical detection (for BH4) and fluorescence detection (for BH2 and biopterin) (Howells et al., 1986).
A LC-MS/MS method has been published by Zhao et al. (2009), which was validated for detection in human, monkey, dog, rabbit, rat and mouse plasma, and used to support a successful drug approval submission.
ELISA kits for BH4 are also commercially available.
In each case, care must be taken to protect the sample from oxidation, and BH4 is highly redox sensitive. Dithioerythritol is commonly used as a preservation agent.

Taxonomic applicability:
Decreased BH4 is observed in humans (Jayaram et al., 2015), cows (Abdelghany et al., 2017; Whitsett et al., 2007, Wang et al., 2008), mice (Adlam et al., 2012; Chuaiphichai et al., 2014; Crabtree et al., 2009; Tatham et al., 2009; Wang et al., 2008) and rats (Cervantes-Pérez et al., 2012).

References:
AbdelGhany, T., Ismail, R., Elmahdy, M., Mansoor F, Zweier J, Lowe, F., and Zweier, JL. (2017). Cigarette Smoke Constituents Cause Endothelial Nitric Oxide Synthase Dysfunction and Uncoupling due to Depletion of Tetrahydrobiopterin with Degradation of GTP Cyclohydrolase. Nitric Oxide (Under review).
Adlam, D., Herring, N., Douglas, G., De Bono, J.P., Li, D., Danson, E.J., Tatham, A., Lu, C.-J., Jennings, K.A., Cragg, S.J., et al. (2012). Regulation of β-adrenergic control of heart rate by GTP-cyclohydrolase 1 (GCH1) and tetrahydrobiopterin. Cardiovasc. Res. 93, 694–701.
Carnicer, R., Hale, A.B., Suffredini, S., Liu, X., Reilly, S., Zhang, M.H., Surdo, N.C., Bendall, J.K., Crabtree, M.J., Lim, G.B.S., et al. (2012). Cardiomyocyte GTP cyclohydrolase 1 and tetrahydrobiopterin increase NOS1 activity and accelerate myocardial relaxation. Circ. Res. 111, 718–727.
Cervantes-Pérez, L.G., Ibarra-Lara, M. de la L., Escalante, B., Del Valle-Mondragón, L., Vargas-Robles, H., Pérez-Severiano, F., Pastelín, G., and Sánchez-Mendoza, M.A. (2012). Endothelial nitric oxide synthase impairment is restored by clofibrate treatment in an animal model of hypertension. Eur. J. Pharmacol. 685, 108–115.
Chen, W., Li, L., Brod, T., Saeed, O., Thabet, S., Jansen, T., Dikalov, S., Weyand, C., Goronzy, J., and Harrison, D.G. (2011). Role of increased guanosine triphosphate cyclohydrolase-1 expression and tetrahydrobiopterin levels upon T cell activation. J. Biol. Chem. 286, 13846–13851.
Crabtree, M.J., Tatham, A.L., Al-Wakeel, Y., Warrick, N., Hale, A.B., Cai, S., Channon, K.M., and Alp, N.J. (2009). Quantitative regulation of intracellular endothelial nitric-oxide synthase (eNOS) coupling by both tetrahydrobiopterin-eNOS stoichiometry and biopterin redox status: insights from cells with tet-regulated GTP cyclohydrolase I expression. J. Biol. Chem. 284, 1136–1144.
Chuaiphichai, S., McNeill, E., Douglas, G., Crabtree, M.J., Bendall, J.K., Hale, A.B., Alp, N.J., and Channon, K.M. (2014). Cell-autonomous role of endothelial GTP cyclohydrolase 1 and tetrahydrobiopterin in blood pressure regulation. Hypertension 64, 530–540.
Howells, D.W., Smith, I., and Hyland, K. (1986). Estimation of tetrahydrobiopterin and other pterins in cerebrospinal fluid using reversed-phase high-performance liquid chromatography with electrochemical and fluorescence detection. J. Chromatogr. 381, 285–294.
Jayaram, R., Goodfellow, N., Zhang, M.H., Reilly, S., Crabtree, M., De Silva, R., Sayeed, R., and Casadei, B. (2015). Molecular mechanisms of myocardial nitroso-redox imbalance during on-pump cardiac surgery. Lancet Lond. Engl. 385 Suppl 1, S49.
Tatham, A.L., Crabtree, M.J., Warrick, N., Cai, S., Alp, N.J., and Channon, K.M. (2009). GTP cyclohydrolase I expression, protein, and activity determine intracellular tetrahydrobiopterin levels, independent of GTP cyclohydrolase feedback regulatory protein expression. J. Biol. Chem. 284, 13660–13668.
Wang, Q., Yang, M., Xu, H., and Yu, J. (2014). Tetrahydrobiopterin improves endothelial function in cardiovascular disease: a systematic review. Evid.-Based Complement. Altern. Med. ECAM 2014, 850312.
Whitsett, J., Picklo, M.J., and Vasquez-Vivar, J. (2007). 4-Hydroxy-2-nonenal increases superoxide anion radical in endothelial cells via stimulated GTP cyclohydrolase proteasomal degradation. Arterioscler. Thromb. Vasc. Biol. 27, 2340–2347.
Zhao Y, Cao J, Chen YS, Zhu Y, Patrick C, Chien B, Cheng A, Foehr ED. Detection of tetrahydrobiopterin by LC-MS/MS in plasma from multiple species. Bioanalysis. 2009;1(5):895-903.